# NmlR regulon

Organism: Burkholderia sp. 383
Source: RegPrecise 3
Regulator type: Transcription factor
Regulation mode: activator
Size: 3 genes in 2 operons
Method: comparative genomics reconstruction; positions are relative to the first gene's start codon

Regulated operons:
- PF00724. Site: CTTAAAGTTGACTTTAAA at -54 (score 5.9). Genes: PF00724 (Bcep18194_B2709): NADH:flavin oxidoreductase.
- nmlR-pcaC. Site: CTTAGAGTGAACTCTAAC at -37 (score 6.1). Genes: nmlR (Bcep18194_A5145): Carbonyl stress transcriptional regulator, MerR family; pcaC (Bcep18194_A5144): 4-carboxymuconolactone decarboxylase (EC 4.1.1.44).

Biological process: Carbonyl stress response
Effector: Diamide
Regulator family: MerR
Regulator locus tag: Bcep18194_A5145
Regulog: NmlR - Burkholderia
